Caption: Assignment of Enzymes to Pathways and Average Maximum Enzyme Activities across All the Accessions.Rubisco and NADP-GAPDH are specific for the Calvin-Benson cycle, AGP for starch synthesis, cFBP and SPS for sucrose synthesis, PFK, PFP, NADH-GAPDH, PK, and PEPC for glycolysis, G6PDH for the oxidative pentose phosphate (OPP), and INV, SuSy, FK, and GK for sucrose breakdown and the use of hexose sugars. TPI, Ald, and PGK are involved in the Calvin-Benson cycle and glycolysis and TK in the Calvin-Benson cycle and the OPP pathway. TPI, Ald, PGK, and TK are assigned to the Calvin-Benson cycle because the major isoforms of these enzymes are located in the chloroplast stroma () and because fluxes are 10- to 100-fold higher in photosynthesis than in glycolysis (; ). UGP is involved in the synthesis and breakdown of sucrose, and PGI and PGM are involved in the synthesis and breakdown of sucrose and starch. The assays distinguished plastidic PGI (pPGI) and cytosolic (cPGI) (). UGP was assigned to sucrose synthesis. Several TCA cycle enzymes have additional functions. CS and NAD- and NADP-ICDH are required to generate 2-oxoglutarate, which is the C-acceptor during nitrate and ammonium assimilation. NADH-MDH is involved in the synthesis of malate and, together with NADP-MDH, in metabolite cycles that allow redox equivalents to be exchanged between the NADP system in the plastid and the NAD systems in the cytosol and the mitochondrion (). The maximum catalytic activities of each enzyme, averaged across all accessions, are shown by color coding (see figure for scale). All abbreviations are defined in Supplemental Data Set 1C online. The subscript “in” for Rubisco and NADP-MDH indicates “initial activity.”
Paper: Network Analysis of Enzyme Activities and Metabolite Levels and Their Relationship to Biomass in a Large Panel of Arabidopsis Accessions. Ronan Sulpice, et al. Plant Cell. 2010 Aug;22(8):2872-2893. PMC2947169, F1
Pathway figure: Network Analysis of Enzyme Activities and Metabolite Levels and Their Relationship to Biomass in a Large Panel of Arabidopsis Accessions.
